Pathway: gluconeogenesis
Organism: Salmonella heidelberg (strain SL476)

Class: Carbohydrate biosynthesis

Member: Fructose-1,6-bisphosphatase class 1, gene fbp (SeHA_C4835), UniProt B4TFG0, EC 3.1.3.11
  beta-D-fructose 1,6-bisphosphate + H2O = beta-D-fructose 6-phosphate + phosphate [RHEA:11064]
  Cofactors: Mg(2+)
  Location: Cytoplasm
  Evidence for the pathway: by sequence model
Member: Phosphoenolpyruvate carboxykinase (ATP), gene pckA (SeHA_C3807), UniProt B4TKS6, EC 4.1.1.49
  oxaloacetate + ATP = phosphoenolpyruvate + ADP + CO2 [RHEA:18617]
  Cofactors: Mn(2+)
  Location: Cytoplasm
  Function: Involved in the gluconeogenesis. Catalyzes the conversion of oxaloacetate (OAA) to phosphoenolpyruvate (PEP) through direct phosphoryl transfer between the nucleoside triphosphate and OAA.
  Evidence for the pathway: by sequence model
Member: Glucose-6-phosphate isomerase, gene pgi (SeHA_C4563), UniProt B4TDK4, EC 5.3.1.9
  alpha-D-glucose 6-phosphate = beta-D-fructose 6-phosphate [RHEA:11816]
  Location: Cytoplasm
  Evidence for the pathway: by sequence model
Member: Triosephosphate isomerase, gene tpiA (SeHA_C4412), UniProt B4TCL7, EC 5.3.1.1
  D-glyceraldehyde 3-phosphate = dihydroxyacetone phosphate [RHEA:18585]
  Location: Cytoplasm
  Function: Involved in the gluconeogenesis. Catalyzes stereospecifically the conversion of dihydroxyacetone phosphate (DHAP) to D-glyceraldehyde-3-phosphate (G3P).
  Evidence for the pathway: by sequence model
